phosphoribosylaminoimidazole-succinocarboxamide synthase
KEGG ortholog K01923
Symbol: purC
EC: 6.3.2.6

[Reactions catalysed]
* ATP + 1-(5-Phospho-D-ribosyl)-5-amino-4-imidazolecarboxylate + L-Aspartate <=> ADP + Orthophosphate + 1-(5'-Phosphoribosyl)-5-amino-4-(N-succinocarboxamide)-imidazole (R04591)

[Pathways]
* Purine metabolism (map00230)
* Metabolic pathways (map01100)
* Biosynthesis of secondary metabolites (map01110)

[Modules]
* De novo purine biosynthesis, PRPP + glutamine => IMP (M00048)

[Functional classification]
* Enzymes > 6. Ligases > 6.3  Forming carbon-nitrogen bonds > 6.3.2  Acid-D-amino-acid ligases (peptide synthases) > 6.3.2.6  phosphoribosylaminoimidazolesuccinocarboxamide synthase

[Genes in model organisms]
* Saccharomyces cerevisiae (budding yeast): ADE1
* Arabidopsis thaliana (thale cress): PUR7
* Escherichia coli K-12 MG1655: purC
* Bacillus subtilis subsp. subtilis 168: purC
* Schizosaccharomyces pombe (fission yeast): ade7
* Oryza sativa japonica (Japanese rice): 4347318
* Mycobacterium tuberculosis H37Rv: purC
* Pseudomonas aeruginosa PAO1: purC
* Synechocystis sp. PCC 6803: purC

[Cross-references]
* COG: COG0152
* GO: 0004639

[References]
* Meyer E et al. Purification and characterization of the purE, purK, and purC gene products: identification of a previously unrecognized energy requirement in the purine biosynthetic pathway. Biochemistry 31:5022-32 (1992) PMID:1534690
